CTLA4: innate immunity interactions
Curated in InnateDB. Organism: Homo sapiens.

- CTLA4 physically associates with AP2M1 (physical association). surface plasmon resonance, PMID 11583591
- CTLA4 physically associates with CD80 (B7-1) (physical association). x-ray crystallography, PMID 21422170
- CTLA4 physically associates with FYN (physical association). coimmunoprecipitation, epithelial cell, embryonic kidney cell line, PMID 9712716
- CTLA4 physically associates with FYN (physical association). coimmunoprecipitation, fibroblast, kidney, PMID 9712716
- CTLA4 physically associates with Fyn (physical association). coimmunoprecipitation, T cell, spleen, PMID 9712716
- CTLA4 physically associates with LYN (physical association). coimmunoprecipitation, fibroblast, kidney, PMID 9712716
- CTLA4 physically associates with PTPN11 (physical association). coimmunoprecipitation, fibroblast, kidney, PMID 9712716